Human Risk of Diseases Associated with Red Meat Intake: Analysis of Current Theories and Proposed Role for Metabolic Incorporation of a Non-Human Sialic Acid
Human Risk of Diseases Associated with Red Meat Intake: Analysis of Current Theories and Proposed Role for Metabolic Incorporation of a Non-Human Sialic Acid. Frederico Alisson-Silva, et al. Mol Aspects Med. ;51:16-30. PMC5035214, F1

a) Red meat is a dietary source rich in (Neu5Gc) (beef, pork, lamb). Humans cannot synthesize Neu5Gc, due to a specific exon deletion in the gene encoding the enzyme cytidine monophospho-N-acetylneuraminic acid hydroxylase (CMAH), responsible for the generation of Neu5Gc from the precursor sialic acid N-acetylneuraminic acid (Neu5Ac). b) Neu5Gc can be incorporated into human cells through the same pathway used for Neu5Ac recycling. Endocytosed Neu5Gc is used as substrate for the synthesis of sialylated glycans in the Golgi. Cell surface glycans containing Neu5Gc may be targeted by circulating anti-Neu5Gc antibodies and complement, leading to a human specific inflammation, termed xenosialitis. c) Neu5Gc incorporation in human epithelia or endothelia and subsequent xenosialitis may be a risk factor for the promotion of colorectal tumor growth, atherosclerosis (d), and other inflammatory diseases associated with red meat consumption. Neu5Gc is detected in human colorectal cancer cells (c), in endothelial cells (CD31 positive) and subendothelial components (red arrow) in human atherosclerotic lesions (d). A part of (d) was originally published in , Blood, 114: 5225–35. © by the American Society of Hematology.)

Possible Homo sapiens genes, matched automatically to the figure's text: NANS, IK, DYRK3, MATN1, CMAHP, PECAM1
